UBE2E1 (Homo sapiens): relations recorded in Comparative Toxicogenomics Database
This database curates links between chemicals and genes. Its gene-to-gene pairs are inferred by rule, often only because both genes are linked to the same chemical, so the cited papers may not show a direct effect.

UBE2E1 has its expression controlled by NOG [PMID 27188386].
UBE2E1 has its state changed by AQP7 [PMID 11972053, 32406909]; AQP9 [PMID 11972053, 19341753, 32406909]; AS3MT [PMID 28537708, 32406909]; CTSL [PMID 23968587, 32406909]; GSTO1 [PMID 16930657, 32406909]; PNP [PMID 12928150, 19248796, 32406909]; SLCO1B1 [PMID 16479312, 32406909].
UBE2E1 is affected by 3-methylcholanthrene [PMID 20348232]; 4,4'-sulfonyldiphenol [PMID 31601247]; Arsenic [PMID 16835338]; FREE Fe [PMID 20368581]; Iron [PMID 20368581]; N(alpha)-methyl-L-tryptophan [PMID 31054353]; PCB138 [PMID 21703328]; Vitamin D metabolite [PMID 20368581]; arsenite(3-) [PMID 32406909]; cannabidiol [PMID 28025562]; carbamazepine [PMID 25979313]; cyclosporin A [PMID 20106945]; dicrotophos [PMID 28302478]; dorsomorphin [PMID 27188386]; doxorubicin [PMID 29803840]; fulvestrant [PMID 31601247]; hexamethylene diisocyanate [PMID 25445006]; kojic acid [PMID 16595896]; nickel atom [PMID 16870173]; paracetamol [PMID 21420995, 33387578]; polychlorobiphenyl [PMID 21334430]; silicon dioxide [PMID 25895662]; tert-butyl hydroperoxide [PMID 15336504]; trichostatin A [PMID 24935251, 26272509, 27188386]; valproic acid [PMID 25979313, 26272509, 27188386, 28001369].
UBE2E1 is in a complex with AHR; G3BP1.